Drometrizole (USAN/INN)
KEGG drug D03913

## Properties
  Formula: C13H11N3O
  Exact mass: 225.0902
  Mol weight: 225.25

## Efficacy
  Ultraviolet screen

## Cross-references
  CAS: 2440-22-4
  PubChem: 47205904
  LigandBox: D03913
  J-GLOBAL: J7.899I
